KSR1 (kinase suppressor of ras 1)
Signalling relations curated in SPIKE. Organism: Homo sapiens.

Downstream: KSR1 activates (+) RAF1 by phosphorylation [Zafrullah 2009, PMID 19766101]
Interacts with: MAP2K2 (Y2H) [PMID 17145710]